metR
Escherichia coli K-12 MG1655, RegulonDB 14.5

Location: 4011863-4012816, reverse strand
Promoter sequences: the transcription start is the capital letter

Genes in order:
1. metR (b3828): DNA-binding transcriptional dual regulator MetR

Transcription units:
- metR, from promoter metRp1, start -39 from metR, sequence acgaaggattttagccgtccagatgtttacacatccataattggcggttactgtatattcCtcaagcgcaaattattcatg; activated by OxyR; repressed by MetR-L-homocysteine, MetJ-SAM. Unrated evidence, PMID 7608086, 2676984.
- metR, from promoter metRp2, start -21 from metR, sequence ccagatgtttacacatccataattggcggttactgtatattcctcaagcgcaaattattcAtgccgaagtgaaggactttc; repressed by MetR-L-homocysteine, MetJ-SAM. Unrated evidence, PMID 7608086, 2676984.
